Candidate Homo sapiens genes, from OCR of the figure and alias matching: H2BC9, H2AC8, SNRPB, H2AZ1, H2BC10, H2BC3, SNRPD1, H2BC11, H2AC13, H2BC12, H2AC21, H2BC5, H2AC14, H2BW1, H2AJ, MACROH2A2, H2BC14, H2BW2, H2BC15, H2AC7, H3C1, H4C14, H3-5, H4C7, H3-3A, H3C14, C1R, HLA-DMA, C4A, HLA-DQA2, HLA-DMB, HLA-DQB1, C3, IGH, C4B, HLA-DOA, HLA-DRA, HLA-DOB, HLA-DRB1, HLA-DPA1, C1S, HLA-DRB3, HLA-DRB4, HLA-DPB1, HLA-DRB5, TNF, C5, C8A, CTSG, FCGR2A, C6, C8B, CD40, CD40LG, IFNG, C8G, ELANE, FCGR3A, C7, CD86, IL10, CD28, C9, FCGR1A, CD80

Caption: The alterations in SLE signaling pathway based on calculated final parameters. The representation design of KEGG-extracted SLE signaling pathways (a), genes involved in autoantigen clearance (b), antigen presentation mediated by MHCII (c), and tissue injury and end-organ damage (d). The color and size of nodes reflect the values and the absolute values of the μ∗(βf), respectively, and it is equivalent to the upregulation or downregulation of genes. Moreover, the color of the edges reflects the values of the μ∗(βf), respectively, and it is equivalent to the increasing or decreasing biological function
Paper: An integrative Bayesian network approach to highlight key drivers in systemic lupus erythematosus. Samaneh Maleknia, et al. Arthritis Res Ther. 2020;22:156. PMC7310461, F3
Pathway figure: Alterations in SLE signaling pathway based on calculated final parameters
